methylsuccinic acid
Rattus norvegicus, Comparative Toxicogenomics Database, MeSH C039138

Effects on cell and tissue processes:
- [Cisplatin affects fatty acid metabolic process] which results in decreased abundance of methylsuccinic acid, in Serum (PMID 39182635)
